Insertion of tail-anchored proteins into the endoplasmic reticulum membrane

Organism: Homo sapiens
Source: Reactome R-HSA-9609523; GO: protein insertion into ER membrane (GO:0045048)

Tail-anchored (TA) proteins have a hydrophobic transmembrane domain (TMD) located near the C-terminus ("tail") of the protein. Depending on the nature of the TMD, TA proteins can be inserted into the endoplasmic reticulum (ER) membrane by at least 4 mechanisms: cotranslational insertion by the signal recognition particle (SRP), post-translational insertion by ASNA1 (TRC40), post-translational insertion by the SRP, and post-translational insertion by a SRP-independent mechanism (SND) (Casson et al. 2017, reviewed in Borgese and Fasana 2011, Casson et al. 2016, Aviram et al. 2016, Chio et al. 2017). Much of the information about the mammalian system of insertion by ASNA1 (TRC40) has been inferred from the Saccharomyces cerevisiae homologue Get3.
Prior to post-translational insertion by ASNA1, SGTA binds the transmembrane domain of the substrate TA protein immediately after translation (Leznicki et al. 2011, Leznicki and High 2012, Xu et al. 2012, Wunderly et al. 2014, Shao et al. 2017), the SGTA:TA protein complex then binds the BAG6 complex (BAG6:GET4:UBL4A) via UBL4A (Winnefeld et al. 2006, Chartron et al. 2012, Xu et al. 2012, Leznicki et al. 2013, Mock et al. 2015, Kuwabara et al. 2015, Shao et al. 2017), and the TA protein is transferred to ASNA1 (Mariappan et al. 2010, Leznicki et al. 2011, Shao et al. 2017), also bound by the BAG6 complex via UBL4A. The ASNA1:TA protein complex then docks at the WRB:CAMLG (WRB:CAML) complex located in the ER membrane and the TA protein is inserted into the ER membrane by an uncharacterized mechanism that involves ATP and the transmembrane domain insertase activity of the WRB:CAML complex (Vilardi et al. 2011, Vilardi et al. 2014, Vogl et al. 2016, and inferred from yeast in Wang et al. 2014).
Misfolded TA proteins, overexpressed TA proteins, and membrane proteins mislocalized in the cytosol bind SGTA but are not efficiently transferred to ASNA1 and, instead, are retained by BAG6 which recruits RNF126 to ubiquitinate them, targeting them for degradation by the proteasome (Wang et al. 2011, Leznicki and High 2012, Xu et al. 2012, Rodrigo-Brenni et al. 2014, Wunderly et al. 2014, Shao et al. 2017, reviewed in Lee and Ye 2013, Casson et al. 2016, Krysztofinska et al. 2016, Guna and Hegde 2018).
References, PMID: 27284044, 28992441, 25179605, 21466504, 21444755, 27193484, 29021347, 28104892, 24392163, 25713138, 16777091, 24981174, 21636303, 25043001, 29689233, 20676083, 23129660, 23142665, 25535373, 23246001, 23533635, 27905431, 23417671, 27458190, 20646998

Part of: Protein localization

Steps in order:

1. SGTA binds Tail-anchored protein
Inputs: SGTA dimer + Tail-anchored proteins
Outputs: Tail-anchored protein:SGTA dimer
Compartment: cytosol
The C-terminal domains of a SGTA dimer bind the C-terminal hydrophobic transmembrane domain (TMD) of a tail-anchored (TA) protein shortly after it emerges from the ribosome (Liou and Wang 2005, Leznicki et al. 2011, Wunderley et al. 2014, Shao et al. 2017). Binding of SGTA shields the TMD of the TA protein and stabilizes the TA protein by preventing it from being targeted for degradation (Leznicki and High 2012).
Where:
  SGTA dimer = complex of 2 SGTA
  Tail-anchored proteins = any of ALDH3A2-1, CYB5A-1, EMD, HMOX1, OTOF, SEC61B, SEC61G, SERP1, STX1A, STX5, UBE2J2-1, VAMP2, VAPA(2-249)
  Tail-anchored protein:SGTA dimer = complex of SGTA dimer, Tail-anchored proteins
References, PMID: 23129660, 25179605, 15708368, 21466504, 28104892
Leads to: step 2

2. Tail-anchored protein:SGTA dimer binds BAG6:GET4:UBL4A and ASNA1:ATP
Inputs: ASNA1:ATP dimer + Tail-anchored protein:SGTA dimer + BAG6:GET4:UBL4A
Outputs: Tail-anchored protein:SGTA:BAG6:GET4:UBL4A:ASNA1:ATP
Compartment: cytosol
A SGTA dimer bound to a tail-anchored (TA) protein binds the BAG6 complex (BAG6:GET4:UBL4A) via UBL4A (Winnefeld et al. 2006, Chartron et al. 2012, Xu et al. 2012, Leznicki et al. 2013, Darby et al. 2014, Kuwabara et al. 2015, Mock et al. 2015, Shao et al. 2017, also inferred from rabbit homologs in Mariappan et al. 2010). At some point, ASNA1 (TRC40) also binds the complex (Shao et al. 2017). SGTA interacts with the ubiquitin-like domain (UBL) of BAG6 and the UBL of UBL4A competes with BAG6 for binding to SGTA (Chartron et al. 2012, Xu et al. 2012, Leznicki et al. 2013, Darby et al. 2014, Shao et al. 2017).
Where:
  ASNA1:ATP dimer = complex of 2 ASNA1:ATP
  ASNA1:ATP = complex of ASNA1 (GET3), ATP
  BAG6:GET4:UBL4A = complex of BAG6, UBL4A, GET4
  Tail-anchored protein:SGTA:BAG6:GET4:UBL4A:ASNA1:ATP = complex of ASNA1:ATP dimer, Tail-anchored protein:SGTA dimer, BAG6:GET4:UBL4A
References, PMID: 16777091, 23142665, 25535373, 23533635, 28104892, 25415308, 23246001, 25713138

3. Tail-anchored protein:SGTA:BAG6:GET4:UBL4A:ASNA1:ATP dissociates and ASNA1 hydrolyzes ATP yielding Tail-anchored protein:ASNA1:ADP
Inputs: Tail-anchored protein:SGTA:BAG6:GET4:UBL4A:ASNA1:ATP
Outputs: Tail-anchored protein:ASNA1:ADP + SGTA dimer + BAG6:GET4:UBL4A + 2 Pi
Compartment: cytosol
Catalyst: Tail-anchored protein:ASNA1:ATP, ATP hydrolysis activity (active unit: ASNA1 (GET3)) (EC 3.6.1.3)
A properly folded tail-anchored (TA) protein is transferred from SGTA to ASNA1 via the BAG6 complex (BAG6:UBL4A:GET4 also known at BAT3:GET5:TRC35) (Marriapan et al. 2010, Leznicki et al. 2011, Mock et al. 2015, Shao et al. 2017, Guna et al. 2018). The TA protein bound to ASNA1 is then presumed to dissociate from the BAG6 complex (inferred from yeast homologs). At some point during or shortly after dissociation, ASNA1 hydrolyzes bound ATP to yield ADP (inferred from yeast homologs).
Improperly folded proteins and improperly localized hydrophobic proteins are transferred from SGTA to BAG6 rather than to ASNA1 (Shao et al. 2017). BAG6 then recruits RNF126 and facilitates the ubiquitination and consequent degradation of the defective protein. The selection of transferring a substrate protein from SGTA to ASNA1 or to BAG6 thereby acts as a "molecular triage". Proteins with less hydrophobic tail-anchors appear to be inserted into the endoplasmic reticulum membrane by a separate system comprising calmodulin and the ER membrane protein complex (Guna et al. 2018).
Where:
  Tail-anchored protein:ASNA1:ADP = complex of ASNA1:ADP dimer, Tail-anchored proteins
  ASNA1:ADP dimer = complex of 2 ASNA1:ADP
  ASNA1:ADP = complex of ADP, ASNA1 (GET3)
  Tail-anchored protein:ASNA1:ATP = complex of ASNA1:ATP dimer, Tail-anchored proteins
References, PMID: 29242231, 21466504, 25535373, 28104892, 20676083
Leads to: step 6

4. SGTA binds mislocalized membrane protein
Inputs: SGTA dimer + Mislocalized membrane protein
Outputs: Mislocalized membrane protein:SGTA dimer
Compartment: cytosol
Membrane proteins are not delivered to membranes with complete efficiency and a portion can end up mislocalized to the cytosol. SGTA binds the hydrophobic regions of such mislocalized proteins that are exposed to the cytosol (Leznicki and High 2012, Xu et al. 2012, Wunderly et al. 2014, Shao et al. 2017). Client proteins of SGTA include both tail-anchored proteins destined for insertion into the endoplasmic reticulum membrane (Leznicki et al. 2013) and inappropriately localized proteins such as cytosolic PRNP (PrP) (Leznicki and High 2012), which is normally located in the plasma membrane. Mislocalized proteins bound by SGTA can be routed to the proteasome via ubiquitination by the BAG6 complex (BAG6:GET4:UBL4A) (Shao et al. 2017).
Where:
  Mislocalized membrane protein = any of APP-C99, PRNP, VAMP2
  Mislocalized membrane protein:SGTA dimer = complex of SGTA dimer, Mislocalized membrane protein
References, PMID: 23129660, 25179605, 28104892, 23246001, 23533635
Leads to: step 5

5. BAG6:GET4:UBL4A binds mislocalized membrane protein:SGTA and ASNA1:ATP
Inputs: ASNA1:ATP dimer + Mislocalized membrane protein:SGTA dimer + BAG6:GET4:UBL4A
Outputs: Mislocalized membrane protein:SGTA:BAG6:GET4:UBL4A:ASNA1:ATP
Compartment: cytosol
SGTA is believed to initially bind exposed hydrophobic regions of proteins (client proteins) in the cytosol and then associate with the BAG6 complex (BAG6:GET4:UBL4A) and ASNA1 (Mariappan et al. 2010, Hessa et al. 2011, Leznicki et al. 2012, Wunderly et al. 2014, Shao et al. 2017). If the client protein is not efficiently transferred to ASNA1 then the client protein is transferred to BAG6 (Shao et al. 2017), which has been demonstrated to bind hydrophobic regions of proteins and appears to prevent their aggregation prior to proteasomal degradation (Wang et al. 2011). The efficiency of transfer of a client protein to ASNA1 appears to be determined by the sequence of the hydrophobic domain (Hessa et al. 2011). SGTA is not a stable component of the BAG6 complex (Marriapan et al. 2010) and SGTA and RNF126 compete for the same binding site on BAG6 (Krysztofinska et al. 2016).
Where:
  Mislocalized membrane protein:SGTA:BAG6:GET4:UBL4A:ASNA1:ATP = complex of ASNA1:ATP dimer, Mislocalized membrane protein:SGTA dimer, BAG6:GET4:UBL4A
References, PMID: 23129660, 25179605, 21743475, 21636303, 27193484, 28104892, 20676083

6. Tail-anchored protein:ASNA1:ADP binds WRB:CAMLG at the endoplasmic reticulum membrane
Inputs: Tail-anchored protein:ASNA1:ADP [cytosol] + WRB:CAML [endoplasmic reticulum membrane]
Outputs: Tail-anchored protein:ASNA1:ADP:WRB:CAMLG [endoplasmic reticulum membrane]
A tail-anchored protein bound to ASNA1 dimer (TRC40 dimer) in the cytosol (Stefanovic and Hegde 2007, Favaloro et al. 2008, Favaloro et al. 2010) docks at the WRB:CAMLG complex located in the endoplasmic reticulum membrane (Vilardi et al. 2011, Yamamoto and Sakisaka 2012, Vilardi et al. 2014, Colombo et al. 2016, Pfaff et al. 2016, Vogl et al. 2016). The cytoplasmic coiled coil domain of WRB and the cytoplasmic N-terminal domain of CAMLG compete for binding to ASNA1 (Vilardi et al. 2011, Yamamoto and Sakisaka 2012). As inferred from yeast homologs, ASNA1 hydrolyzes bound ATP at some point, resulting in a change of conformation of ASNA1. This may transfer the tail-anchored protein to WRB:CAMLG, which functions as an insertase.
Where:
  WRB:CAML = complex of CAMLG, WRB (GET1)
  Tail-anchored protein:ASNA1:ADP:WRB:CAMLG = complex of Tail-anchored protein:ASNA1:ADP, WRB:CAML
References, PMID: 20375064, 18477612, 27226539, 27458190, 21444755, 23041287, 24392163, 17382883, 26675233
Leads to: step 7

7. Tail-anchored protein:ASNA1:ADP:WRB:CAMLG dissociates yielding Tail-anchored protein in the endoplasmic reticulum membrane
Inputs: Tail-anchored protein:ASNA1:ADP:WRB:CAMLG [endoplasmic reticulum membrane] + 2 ATP [cytosol]
Outputs: Tail-anchored proteins [endoplasmic reticulum membrane] + ASNA1:ATP dimer [cytosol] + WRB:CAML [endoplasmic reticulum membrane] + 2 ADP [cytosol]
A tail-anchored protein bound to ASNA1 (TRC40) (Stefanovic and Hegde 2007, Favaloro et al. 2008, Favaloro et al. 2010) docked at the WRB:CAMLG complex (also known as the WRB:CAML complex) located in the endoplasmic reticulum membrane is released into the ER membrane in an incompletely characterized reaction (Vilardi et al. 2011, Yamamoto and Sakisaka 2012, Vilardi et al. 2014, Colombo et al. 2016, Pfaff et al. 2016, Vogl et al. 2016). Experiments with yeast homologs (GET1 is the homologue of WRB and GET2 is the homologue of CAMLG) indicate that docking of ASNA1:ADP with WRB:CAMLG results in a conformational change in ASNA1 that causes release of the tail-anchored protein to WRB:CAMLG and then into the membrane (inferred from yeast homologs), ADP dissociates from ASNA1 at some point during the reaction. Exchange of ADP for ATP by ASNA1 then recycles ASNA1 back into the cytosol (inferred from yeast homologs).
References, PMID: 20375064, 18477612, 27226539, 27458190, 21444755, 23041287, 17382883, 26675233

Genes (22): ALDH3A2, APP, BAG6, CAMLG, CYB5A, EMD, GET1, GET3, GET4, HMOX1, OTOF, PRNP, SEC61B, SEC61G, SERP1, SGTA, STX1A, STX5, UBE2J2, UBL4A, VAMP2, VAPA